Calcitriol (part 1 of 9)
Homo sapiens, Comparative Toxicogenomics Database, MeSH D002117

Calcitriol results in increased expression of mRNA:
- ABCC1, ABCD3, ABHD16B, ABL1, ABTB1, ACBD4, ACOT11, ACOX2, ACOX3, ACSL3, ACSS3, ACTA1, ACTA2, ACTG2, AFF3, AGR2, AHNAK, ALDH1A3, ALDH4A1, ALOX15B, ALPK2, ALPK3, ALS2CL, AMACR, ANGPT2, ANK1, ANKH, ANKRD22, ANKRD37, ANXA2, ANXA3, APH1B, APOF, APOL1, APPBP2, ARAP2, ARG1, ARHGEF18, ARHGEF37, ARMC7, ARPC1B, ARRDC3, ARSA, ASRGL1, ATF3, ATOSB, ATP1A2, ATP2B1, ATP8A1, B3GALT4, B3GNT2, BCAP29, BCL10, BDKRB1, BICDL1, BIRC3, BMPR1B, C1orf21, CACNG4, CADPS2, CAMK1D, CAPN12, CAPN2, CARD6, CARMIL1, CASTOR1, CAVIN1, CBLL1, CCDC24, CCDC85A, CCL8, CD24, CD59, CD68, CD7, CD82, CDC42EP3, CDKN2B, CDRT4, CEBPD, CEP350, CFAP69, CHPF, CHRNA2, CHRNE, CLCN1, CLDN12, CLDN8, CNN2, COPRS, COX7B2, CPEB3, CREB3, CREB3L1, CRYAB, CSF1, CSGALNACT1, CSRNP1, CTNNA2, CXCL11, CXCR4, CYB561D1, CYB561D2, CYP11A1, CYP2A6, CYP2A7, CYP2S1, CYP2U1, CYSTM1, DAPK2, DENND1C, DEPP1, DGKA, DHRS3, DIS3L2, DISP1, DMGDH, DNAJB14, DNAJB3P, DND1, DOCK8, DOK4, DRC11, DUOX1, DUSP1, DUX4L9, DYSF, EDN1, EGF, EGFR, EGLN2, EGR1, ELF1, ELF3, ELMO2, EMP1, ENTPD8, ENTREP1, EPB41L3, EPHA1, EPHB6, EPS8L1, ERO1A, ERRFI1, EVA1B, F5, FADS1, FAM110C, FAM131B, SACK1E (PMID 21592394)
- FAR2, FBXL9P, FGD4, FGFR2, FHL2, FKBP1B, FKBP5, FMO4, FMO5, FOXC1, FOXD4, FOXD4L3, FOXO4, FPR1, FREM1, FUT3, FXYD3, FZD5, GADD45B, GADD45G, GALNT18, GBP1, GBP2, GBP3, GDPD3, GGTLC1, GGTLC2, GJB2, GLIPR2, GLUD1, GLUD2, GNMT, GPC6, GPLD1, GPR137B, GPR143, GPR153, GPR37L1, GPX2, GREB1, GSN, GSTM1, GSTM2, H2BC5, H3C4, H4C8, HBP1, HDAC11, HDDC2, HECW2, HES1, HES2, HHIPL2, HIBCH, HIPK2, HLA-E, HMGCS1, HMOX1, HPGD, HRCT1, HSD11B2, HSD17B11, HSD3B1, HSH2D, HSPB8, IFI35, IGF1R, IGFBP1, IKBKE, IL17RA, IL32, IL6ST, INSIG1, IRF7, ISG20, ISX, ITGA2, ITGA3, ITGB6, ITPKC, ITPR1, IYD, JMY, KCND2, KCND3, KCNH2, KCNH6, KCNJ1, KCNMB4, KCNN2, KDELR3, KIAA0513, KLF5, KLK2, KLK3, KREMEN1, KRT10, KRT2, KRT80, LAT2, LEPROT, LGALS9, LGALS9C, LHFPL2, LHX4, LIFR, LIMS1, LMO2, LRIG1, LRP10, LRRC75B, LRRC8A, LRRK1, LSS, LXN, LY96, MAFF, MALT1, MAP3K10, MAP3K14, MAP7D2, MAPK11, MARCHF11, MATN3, MEGF6, MERTK, MFSD6, MGLL, MICAL1, MICOS10, MIR1181, MIR134, MIR1915, MIR22, MIR22HG, MIR29A, MIR29B, MIR629, MKLN1, MMP12, MOGAT2, MRNIP, MSMO1, MSRB3, MTHFR, MVP, MYBPC1, MYL7, MYL9, MYLK (PMID 21592394)
- MYO5B, NAMPT, NAT1, NAT2, NBL1, NLRC5, NLRP5, NMNAT2, NOL4L, NOX1, NPPC, NR4A1, NTNG2, NUCB2, NUDT18, NXF5, OAS1, OCEL1, OLAH, OPHN1, OPTN, ORM1, ORM2, OSBPL1A, OSBPL7, OSGIN1, OTUD7B, OTULINL, PACS1, PACSIN1, PAEP, PAK1IP1, PCDH1, PCDHGA5, PCTP, PDE3A, PDLIM2, PDZK1IP1, PEBP4, PEX13, PFKFB2, PGC, PGM3, PGPEP1, PHF1, PHGR1, PHYKPL, PIAS1, PKP2, PLAAT4, PLAC1, PLCD3, PLD2, PLEKHA6, PLEKHB2, PLEKHG6, PLXNA3, PNLIP, POTEB, POTEC, POTEE, POTEG, POTEH, POTEM, PPFIBP2, PPIC, PPL, PPP1CB, PPP2R5B, PRIMA1, PRODH, PROSER2, PRSS22, PRSS23, PSMB10, PTPN21, PTPRN2, QSOX1, RAB11FIP1, RAB4B, RAI2, RALGAPA2, RAMP1, RAPH1, RASD1, RCAN1, RELB, RFPL1, RGMB, RGS11, RGS17, RIN2, RIN3, RIPK4, RNASEL, RNF103, ROM1, RPS6KA1, RPS6KA3, RRAS, RTN2, RUNX1, S100A10, S100P, SAA1, SAA2, SAMD9, SCN1B, SCUBE2, SDCBP2, SDK1, SEC14L2, SECTM1, SERHL, SERPINA3, SERPINB8, SH2D4A, SH3BGRL, MNMIP1, SH3GLB1, SH3YL1, SHC2, SHISA4, SHROOM2, SIPA1L2, SLA2, SLC10A7, SLC15A2, SLC16A5, SLC17A5, SLC25A20, SLC26A3, SLC27A1, SLC2A14, SLC2A3, SLC2A4, SLC31A2, SLC39A11, SLC41A1, SLC41A2, SLC43A1, SLC44A4, SLC45A2, SLC4A11, SLC66A1, SLC67A1, SLC6A3, SLC9D1, SMIM14, SMOX (PMID 21592394)
- SNAI2, SNAI3, SNAPC1, SNCG, SNX25, SNX33, SOCS2, SOX9, SPECC1, SPRING1, SRRM3, ST6GALNAC1, STAP2, STARD4, STAT5A, STEAP4, STK17B, SULF2, SULT1C2, SYNGR3, SYNPO2L, TBC1D1, TBC1D2, TBC1D8, TBX15, TBXAS1, TCIM, TG, TGFB3, TGFBR2, TGM2, TIPARP, TJP3, TLCD4, TMC4, TMCC3, TMEM100, TMEM102, TMEM106B, TMEM121B, TMEM37, TMEM87B, TMPRSS2, TNF, TNFAIP3, TNFRSF12A, TNFSF13, TNFSF15, TOP6BL, TOR1AIP1, TOR1AIP2, TOX3, TP53INP2, TPD52L1, TRANK1, TRIM13, TRIM48, TSKU, TSPAN31, TTC39A, TTC39C, TUBA3C, TUBA3D, TUBB6, TYMP, UBTD1, UGT1A1, VAMP5, VIM, VSTM2L, VWA5A, WBP1L, WDFY2, WNT7B, WNT9A, XKR5, ZNF165, ZYX (PMID 21592394)
- ABAT, ABCA1, ABCB5, ABHD3, ABLIM1, ACADM, ADAM19, ADAMTS20, ADGRE3, ADGRE5, ADGRF4, ADGRV1, ADRA1B, AGO2, AIG1, AKAP12, ALMS1, ALOX5, ALS2, ANKMY2, ANO10, ANOS1, ARHGAP10, ARHGAP5, ARHGAP5-AS1, ARHGEF16, ARHGEF28, ARID3B, ARL2BP, ARL5B, ARRDC4, ATF6, ATM, ATP8B1, B4GALT1, B4GALT6, BAIAP2L2, BARX1, BBS10, BCAS1, BDNF, BKGD, BLTP3A, BLVRA, BMERB1, BMP2, BMP6, BNIP3L, C6orf118, C9orf72, C9orf85, CA2, CAB39, CAPN7, CARHSP1, CASK, CASP1, CASP4, CCDC121, CCDC88C, CCDC93, CCNG2, CD274, CD86, CDA, CDS1, CDYL, CEBPB, CHD9, CHIC2, CHMP4C, CHST11, CHST3, CHST7, CITED4, CLEC2D, CLGN, CLIP4, CLMN, CLTRN, CMIP, CNGB1, CNTNAP4, COL13A1, COL16A1, COL1A1, COL22A1, COLEC12, CPD, CPEB2, CPNE8, CREG2, CRISPLD1, CRYBG3, CSMD2, CUL3, CXADR, CYB5R2, CYB5R4, CYP19A1, CYP26B1, CYP3A5, CYRIA, DCBLD2, DEF8, DENND1B, DENND4C, DENND6B, DGAT2, DLGAP1, DNAJC3, DNER, DOCK11, DOCK4, DOCK5, DPY19L1, DTWD1, DTX4, DUSP10, DUSP5, EAF2, EFCAB7, EFL1, EGLN1, EGR3, EHBP1, EHBP1L1, EHD1, EHD4, EIF5A2, ELF2, ELP4, EMB, ENTPD3, EOMES, EP400P1, ERMP1, ESR1, ETNK2, EVI5, F13B, FAM107B, ZBED8, FAM20C, FAM43B, SACK1B, FAS, FBLIM1, FBXO3, FCHSD2 (PMID 16002434)
- FGD3, FHOD3, FLRT3, FNBP1L, FOCAD, FOS, FOSL2, FOXK1, FOXO1, FZD1, G0S2, GAB1, GADD45A, GAP43, GASK1B, GATA2, GCNT3, GIMAP2, GIMAP8, GK5, GOLM1, GPR50, GRAMD4, GRB7, GRHL1, GRK5, HAS2, HBEGF, HIVEP2, HMCN1, HR, HS3ST3A1, HS6ST2, HSPG2, HTR2C, HYCC1, IL1R1, IL4R, ILDR1, INPP4B, INSIG2, INTS6L, IQCB1, IRAK2, IRS1, IRX4, ISM1, ITGA7, ITSN2, KCNK9, KCNS3, KCNT2, KCTD12, KDM1A, KDM1B, KDM4B, KIAA1671, KIF26A, KIF3C, KIFAP3, KLF11, KLF4, KLF8, KLHL14, KLHL5, KLK13, KRT16, KRT37, KSR1, L3HYPDH, LACC1, LACTB2, LAMB3, LBH, LDLRAP1, LGALS8, LGR4, LHX1, LINC00470, LIPG, LMCD1, LMNTD1, SH2B3, LOX, LPAR6, LPGAT1, LRRC58, LTBP2, LYPD5, LZTS1, MACO1, MAFB, MALL, MAMLD1, MAN1C1, MAP3K21, MAP3K8, MAPK13, MARCHF1, MARCHF3, MBTD1, MDFIC, SAXO6, MELTF, METRNL, MFSD2A, MIB1, MINPP1, MLF1, MMD, MMUT, MOK, MOSMO, MPHOSPH6, MRPS6, MSX2, MTSS1, MXD1, MYCL, MYO1D, NAV3, NBPF1, NCKAP5, NELL2, NET1, NEXN, NGF, NHS, NIBAN1, NIPAL2, NLRP1, NOD2, NR2F1, NRIP1, NRP2, NSUN6, NUDT11, NUDT7, NUP133, NUP62CL, ORC4, OSR2, OTULIN, OVOS2P, OXTR, PADI3, PAQR5, PBX1, PDCD6IP, PDE2A (PMID 16002434)
- PDE4B, PDPN, PDZD2, PEX3, PHLDB2, PIK3CA, PINK1, PLA2G10, PLCXD2, PLEKHA2, PLEKHA7, PLEKHO2, PLLP, PLXNA2, PODXL, POFUT1, POFUT4, POU3F1, PPP1R1C, PPP1R3B, PPP2R3A, PPP2R5A, PPP3CA, PPP3CB, PRMT2, PRNP, PRR5L, PTGS2, PTP4A1, PTPN1, PTPRE, PTPRM, RABGAP1L, RADX, RAG1, RALGPS2, RASSF3, RET, RFFL, RHPN2, RIPK2, RIPOR3, RNF128, RNF144A, RNF145, RNF149, RNF185, RNF19A, RNF2, RNF39, RNFT1, RP2, RPLP2, RTL10, RTN4R, S100A3, S100PBP, SCAMP1, SCAPER, SCOC, SCPEP1, SDR16C5, SEC14L1, SELENOP, SEMA3F, SEMA4B, SEMA6D, SEPTIN8, SERINC2, SERPINB6, SERPINB9, SERPINE2, SFXN3, SH3GL3, SH3KBP1, SH3PXD2A, SH3PXD2B, SH3TC1, SHE, SHLD1, SIRPA, SLC10A2, SLC1A1, SLC1A6, SLC22A23, SLC25A27, SLC25A4, SLC30A1, SLC44A5, SLC46A1, SLC4A7, SLC5A3, SLCO1A2, SLCO1B3, SLFN11, SMAD7, SMIM3, SNCAIP, SNRK, SNX18, SNX30, SNX9, SOS2, SOWAHA, SOX4, SP140L, SPAG1, SPANXN3, SPARCL1, SPRY2, SPTLC2, SQLE, SREK1IP1, SRGAP1, SRGAP2, SSH1, ST3GAL6, ST8SIA1, STAM2, STAMBPL1, STK39, SVEP1, SYDE1, SYNC, SYNJ2, SYT1, SYT12, TACSTD2, TAOK3, TCEA2, TCEAL1, TDRKH, TGFA, TGFB2, THRB, TIMP2, TINAG, TINAGL1, TMC6, TMEM117, TMEM156, TMEM158, TMEM40, TMEM79, TMOD1, TNFAIP8, TIPE3, TNFRSF19, TNFRSF21, TPBG (PMID 16002434)
- TPST1, TRAF4, TRIB1, TRIM2, TRIM24, TRIM38, TRIM56, TRIM6, TSLP, TUBA1A, TXNDC11, TXNRD1, UBIAD1, UFL1, ULK1, UPRT, USP40, USP6NL, UST, VEGFA, VGLL4, VPS35L, WDR36, WDR72, WDSUB1, WIPI1, WNK2, WNT5A, WSB1, XCL1, XCL2, ZBTB38, ZC3H12C, ZFP36, ZKSCAN7, ZNF114, ZNF185, ZNF462, ZNF641, ZSWIM6 (PMID 16002434)
- AARD, ABCA3, ACADSB, ADAMTS9, ADGRG1, AFDN, AGL, ALDH3B2, AOC3, AP1M2, ARFGEF3, ARHGEF6, AZGP1, BCAM, BRINP1, BSPRY, C1orf116, CA9, CADM3, CALML3, CAMSAP3, CARD10, CASP14, CASZ1, CCDC9B, CCL20, CDCP1, CDH1, CDH3, CEACAM1, CELSR1, CELSR2, CGN, CHDH, CHI3L1, CILP, CLCF1, CLDN11, CLDN3, CLDN4, CLDN7, CNKSR1, COL17A1, COL4A5, CRLF1, CSF3R, CXCL17, CXCL3, CYP2B7P, CYP4F11, CYP4F22, CYP7B1, DBNDD1, DDR1, DEFB1, DHCR24, DHCR7, DMKN, DOK5, DPP4, DSC2, DSC3, DSG2, DSG3, DSP, DTNB, EFNA1, EFNA5, EHF, ELAPOR1, ENTPD2, EPB41L4B, EPPK1, ERBB3, ESRP1, EVPL, FAM110A, FAM234B, SACK1H, FBP1, FBXL16, FBXO2, FLT1, FRAS1, GABRP, GALNT6, GATA3, GJA4, GPT2, GRHL2, GUCY1A1, HACD2, HAUS7, HID1, HOMER2, HOOK1, HPN, IFITM10, IGFLR1, IGSF3, IGSF9, IL1RAP, IL24, IL33, IL34, INAVA, IRF6, ITGB4, ITGB8, JAG2, JUP, KCNC4, KCNK3, KIF5C, KLHDC7B, KLK10, KLK5, KLK7, KLK8, KRT15, KRT18, KRT19, KRT23, KRT5, KRT6A, KRT6B, KRT7, KRTCAP3, LAMA3, LAMA5, LBP, LCN2, LDLR, LILRB4, LINGO1, LMX1B, LOXL4, LRATD1, LRATD2, LSR, LTF, LYPD3, MANEAL, MAOB, MAP3K1, MAP7, MAPK8IP2, MAPT, MICAL3, MMP7 (PMID 26485663)
- MMP8, MPP7, MREG, MSI1, MUC1, MYH14, N4BP3, NECTIN4, NFASC, NGFR, NHSL3, NRARP, OBSCN, OCLN, PAPPA, PATJ, PDZRN3, PER2, PGBD5, PIK3R3, PIP4K2C, PKIB, PKP3, PLCB4, PLPP2, PLXNB3, PMEPA1, PPIP5K1, PPM1H, PPP1R14C, PRLR, PROM2, PTPN3, PTPRF, PYROXD2, RAB17, RAP1GAP2, RBM24, RBP7, RMND5B, RND1, RORC, S100A2, S100A7, S100B, SBK1, SCNN1A, SCNN1B, SDC1, SEMA3C, SERPINA1, SERPINA5, SERPINB5, SEZ6L2, SFN, SHROOM3, SLC34A2, SLCO4A1-AS1, SLPI, SNTB1, SOX10, SPINT2, SPTBN2, SPTSSB, ST14, ST6GALNAC2, STAC, STEAP3, STK26, SULT2B1, SUSD3, SYNM, SYT8, TENT5B, TFAP2A, TFCP2L1, TFF1, THBD, THSD4, TIAM1, TIMP3, TJP2, TM4SF1, CDC50B, TMEM91, TNK1, TNNT1, TNS4, TP63, TPD52, TREM1, TRIM29, TSPAN1, TTC9, UCA1, USP53, VTCN1, VWA1, VWF, WFDC2, WWC1, ZBED10P, ZNF107 (PMID 26485663)
- BTG1, CD3G, CXCL8, EEF1A1, ENOSF1, EVI2B, LSP1, LYN, NBPF10, NINJ1, OMG, P2RY2, PMAIP1, PSAP, SDCBP, TYROBP (PMID 12875902)
- AKR1C1, CST6, CYP3A7, ETV4, G6PD, HSD17B2, IL33R, KLK6, MMP1, MMP3, NFE2L2, SEMA3B (PMID 12040012)
- ABCC2, CYP26A1, CYP2C19, NAT8, NAT8B, SLC1A3, SLC27A2, SLC2A9, SLC30A10, SLC46A2, SULT1C2 (PMID 27107558)
- AP1G1, CA12, CEACAM6, CP, CYP24A1, GEM, JUNB, RARRES1, SRI (PMID 14996990)
- BCL2A1, CTSB, GRB2, SERPINB1 (PMID 15951637)
- IL2RG, MINAR1, PTGS1, TNFAIP2 (PMID 16129123)
- ATG5, BECN1, RELA (PMID 19748465)
- BCL2, IBSP, RUNX2 (PMID 21542014)
- CDKN2D, DDIT3, IL10 (PMID 16322758)
- IFNA2, IL4, LTB (PMID 22615136)
- ACIN1, HAL (PMID 12798352)
- ALPL, SPP1 (PMID 12016462)
- CCNC, PPARD (PMID 15890193)
- CD14, VDR (PMID 11158396)
- CDKN1A, CDKN1B (PMID 11270487)
- LYZ, PFDN5 (PMID 16847355)
- NOX4, TLR3 (PMID 19918113)
- RB1, RBL2 (PMID 14729647)
- S100A8, S100A9 (PMID 1733233)
- S100G, TRPV6 (PMID 16491319)
- ABCB1 (PMID 12387747)
- ABCC3 (PMID 15824121)
- AR (PMID 10875257)
- AREG (PMID 11237771)
- BAX (PMID 15955619)
- BGLAP (PMID 10470102)
- CALB1 (PMID 15922086)
- CAMP (PMID 15985530)
- CD38 (PMID 16329108)
- CSF1R (PMID 12441127)
- CYP1A1 (PMID 19070657)
- CYP27B1 (PMID 16061850)
- CYP3A4 (PMID 11723248)
- GDF15 (PMID 15386353)
- IGFBP3 (PMID 16825320)
- INHBA (PMID 23589129)
- ITGAM (PMID 18180267)
- KPNA1 (PMID 18614847)
- MN1 (PMID 15890672)
- NR1I2 (PMID 22687401)
- PPARA (PMID 19667161)
- SFTPB (PMID 15951333)
- TNFSF11 (PMID 17293108)
- TXNIP (PMID 10843682)

Calcitriol results in decreased expression of mRNA:
- ABCA12, ACBD7, ADAM2, ADAM22, ADGRB2, ADISSP, ADORA1, ADORA2B, AFG2A, ALG10B, ALKBH2, ANLN, ANP32E, ANTXR1, APOBEC3B, ARHGAP11A, ARHGAP11B, ARHGAP19, ARHGEF39, ARL6IP6, ASF1B, ASNSD1, ASPH, ASPM, ATAD5, ATP1B1, ATP23, ATXN7L2, AUNIP, AURKA, AURKB, BARD1, BCHE, BCL2L12, BIRC5, BLM, BRCA1, BRCA2, BRIP1, BRIX1, BTG2, BUB1, BUB1B, C18orf54, C21orf58, C4orf46, C5orf34, C9orf40, CAB39L, CBLN2, CCDC138, CCDC14, CCDC15, CCDC18, CCDC34, CCNA2, CCNB1, CCNE2, CCNF, CCP110, CCSAP, CDC20, CDC25B, CDC25C, CDC45, CDC6, CDCA2, CDCA3, CDCA4, CDCA5, CDCA7, CDCA7L, CDCA8, CDK1, CDK2, CDKN2C, CDKN2D, CDKN3, CDT1, CEL, CENPA, CENPE, CENPF, CENPH, CENPI, CENPK, CENPL, CENPM, CENPO, CENPQ, CENPU, CENPW, CEP128, CEP152, CEP55, CEP57L1, CEP63, CEP72, CEP78, CHAC2, CHAF1A, CHAF1B, CHEK2, CHRM3, CHTF18, CIP2A, CIT, CKAP2, CKAP2L, CKLF, CKS1B, CKS2, CLEC3B, CLSPN, CMSS1, CNIH2, COLEC12, COQ3, CPAP, CTSV, CTU2, DBF4, DBF4B, DDB2, DDIAS, DDX11, DDX39A, DEK, DEPDC1, DEPDC1B, DFFB, DGKH, DHRS2, DIAPH3, DLGAP5, DMBX1, DNA2, DNAJC9, DNMT1, DNMT3B, DONSON, DPF1, DSC1, DSC2, DSCC1, DSEL, DTL, DTYMK, DUSP7, DUT (PMID 21592394)
- DUX4L17, DYNC2I2, E2F1, E2F2, E2F7, E2F8, ECT2, EME1, ERCC6L, ESCO2, ESPL1, EVC, EXO1, EXO5, EXOSC2, EXOSC8, EXOSC9, EZH2, FAM111B, FAM156A, FAM216A, RUMY4, FAM81A, SACK1D, FANCA, FANCB, FANCC, FANCD2, FANCE, FANCG, FANCI, FBXO4, FBXO5, FEN1, FGL1, FIGNL1, FIRRM, FOXM1, FRMPD2, FUS, G2E3, GAL, GART, GAS2L3, GEMIN2, GEMIN4, GEN1, GGH, GINS1, GINS2, GINS3, GLA, GMNN, GPR19, GPSM2, GTSE1, H1-5, H2AC16, H2AX, H2BC17, H3C1, H4C3, HASPIN, HAUS4, HAUS5, HAUS6, HAUS7, HAUS8, HELLS, HEPACAM, HEPN1, HIRIP3, HJURP, HLF, HMGB1, HMGB2, HMMR, HNRNPA1, HOXA5, HPRT1, HROB, HTRA2, IGSF9, IL17RB, INCENP, IQGAP3, KCNK5, KDM2B, KIF11, KIF14, KIF15, KIF18A, KIF18B, KIF1B, KIF20A, KIF20B, KIF23, KIF24, KIF2C, KIF4A, KIF7, KIFC1, KNL1, KNSTRN, KNTC1, LBR, LCORL, LIG1, LIN7A, LIN9, LMNB1, LPAL2, LRFN2, LRR1, LRRC45, LRRN1, LUZP2, LYAR, MAD2L1, MAP3K20, MAST4, MCM10, MCM2, MCM3, MCM4, MCM5, MCM6, MCM7, MCM8, MCMBP, MDC1, MELK, METTL8, MEX3A, MGME1, MIR17, MIR20A, MIR20B, MIR600HG, MIS18A, MIS18BP1, MKI67, MKS1, MMP16, MMS22L, MND1, MNS1, MPRIP, MSH5, MT1X (PMID 21592394)
- MTBP, MTFR2, MTURN, MXD3, MYNN, MYO19, MZT1, NAP1L5, NASP, NAV3, NCAPD2, NCAPG, NCAPG2, NCAPH, NDC80, NDE1, NEIL3, NEK2, NEMP1, NETO1, NIF3L1, NMU, NOP58, NOPCHAP1, NPM1, NR2C2AP, NRM, NSD2, NUDT1, NUF2, NUP107, NUP155, NUP35, NUP37, NUP54, NUP62CL, NUSAP1, OAS3, ODAM, OIP5, ORC1, ORC6, PARP2, PARPBP, PAX1, PBK, PCLAF, PCSK6, PDK3, PDSS1, PFAS, PHF19, PHTF2, PIDD1, PIF1, PIGW, PIK3IP1, PIMREG, PKMYT1, PKNOX2, PKP4, PLAUR, PLCH1, PLK1, PLK4, PMCH, POC1A, PODXL, POLA2, POLD1, POLE2, POLQ, POLR3G, POU2AF3, PPIH, PPP1R14C, PPP2R3B, PRC1, PRIM1, PRIMPOL, PRKD1, PRPF38A, PRR11, PRR16, PRR3, PSMC3IP, PSRC1, PTTG1, PTTG2, RAB23, RACGAP1, RAD18, RAD51, RAD51AP1, RAD51C, RAD54L, RAI14, RASL11A, RASL11B, RBBP8, RBL1, RBMXL1, RCCD1, RDM1, RECQL4, RFC2, RFC3, RFC4, RFLNB, RFWD3, RGS3, RLN1, RLN2, RMI1, RMI2, RNASEH2A, RNASEH2B, RNF138, RNLS, RPA2, RPIA, RPL10P8, RPS19, RRM2, RTKN2, RTTN, SAMD13, SASS6, SCARA3, SCLT1, SCML2, SERPINI1, SESN1, SGO1, SGO2, SHCBP1, SI, SIVA1, SKA1, SKA2, SKA3, SKP2, SLC16A14, SLC18B1, SLC25A19, SLC29A1, SLC44A1, SLC7A2, SLITRK3, SMAGP (PMID 21592394)
- SMC2, SMC4, SNHG12, SP4, SPAG5, SPC24, SPC25, SPDL1, SPIN4, SSX2, SSX4, ST7, STIL, STMN1, SUV39H1, SUV39H2, TACC3, TANC1, TCF19, TCOF1, TEAD4, TEDC2, TERT, TEX30, TFAP4, TGM3, TGM4, THOC1, TICRR, TIMM21, TK1, TMEM107, TMEM201, TMPO, TMPRSS11E, TMSB15A, TMT1A, TONSL, TOP2A, TOPBP1, TPX2, TRAIP, TREX1, TRIM59, TRIP13, TROAP, TTK, TUB, TYMS, TYMSOS, UBE2C, UBE2T, UBE3D, UBR7, UCK2, UGT2B15, UGT2B17, UHRF1, UNG, URB2, USP1, VPS13A, VRK1, WDHD1, WDR62, WDR76, WRAP53, XRCC2, XRCC3, ZGRF1, ZNF324B, ZNF367, ZNF530, ZNF551, ZNF695, ZNF718, ZWILCH, ZWINT (PMID 21592394)
- ABI3BP, ADAM33, ADAM8, ADCY7, ADORA3, AK5, ALDH1B1, ALOX5AP, AMPD3, APBA2, APCDD1L, AQP5, ARHGAP30, ARHGAP4, ARHGEF19, ARL4C, ASPN, ATF5, ATP10A, ATP2A3, BAG2, BNC2, BTN3A3, C1orf162, C1QB, C1QC, C1QTNF6, C1S, C2, C2CD4A, C3AR1, CAPG, CCDC80, CCL2, CCN4, CD163, CD300A, CD53, CFD, CFI, CLEC11A, CLEC2D, CLTCL1, CMTM3, COL11A1, COL1A2, COL3A1, COL8A1, COMP, COPZ2, CORO1A, CPA3, CPXM2, CPZ, CRABP1, CREB3L1, CRISPLD2, CTHRC1, CTSK, CYP27A1, DACT3, DERL3, DNM1, DNM3OS, DOCK2, DPT, ECM1, EFEMP2, ELK2AP, ELN, EMP3, EPSTI1, EVA1A, EVI2A, F13A1, F2RL2, FAP, FBLN1, FCER1G, FCGR2A, FCGR3A, FERMT3, FGFR1, FIBIN, FILIP1L, FLNC, FMNL1, FMO2, FOXF2, FOXO1, FPR1, FPR3, FUT8, GAL3ST4, GALM, GAS1, GAS7, GFPT2, GJB2, GLT8D2, GPX7, GPX8, GRIK3, HAVCR2, HCK, HLA-DMB, HLA-DQA1, IFFO1, IFI27, IFI6, IFITM1, IKZF1, IL16, IL1R2, IRAG1, ITGA10, ITGA11, ITGAX, ITGBL1, KIAA0513, KIF26B, KRT15, LAMA2, LAMA3, LBP, LIMD2, LOXL1, LPAR1, LRP4, LRRC15, LSP1, LTB4R, LTBP3, LUM, MAFB, MEG3, MFAP2, MFAP4, MFAP5, MIAT, MIR100HG, MMP19, MMP9, MPEG1, MS4A4A, MS4A7, MSR1, MXRA5, MXRA8, NEGR1 (PMID 26485663)
- NEXN, NKD2, OLFML1, OLFML2B, OLFML3, OXTR, P4HA3, PAMR1, PARP8, PARVG, PDGFRL, PIK3R5, PLA2G7, PLPP4, PLTP, PLXDC2, PLXNC1, PODN, PPM1M, PRELP, PSMB9, PTGDS, PTGFR, PTGIS, PTH1R, PTPRC, PTPRCAP, PTPRD, PTPRN, RFX8, RGS1, RGS16, RNASE1, RNF144A, RUBCNL, S100A4, SAMSN1, SASH3, SCARF2, SDS, SELPLG, SERPINF1, SFRP4, SGCD, SH3PXD2A, SHOX2, SLA, SLAMF8, SLC24A2, SLC7A7, SLCO2B1, SMPD1, SOD3, SPON2, SSC5D, SSPN, ST3GAL4, ST3GAL5, STAB1, STARD4-AS1, STON1, SYTL3, TENM3, THBS2, THY1, TMEM176A, TMEM176B, TMEM200A, TMEM200B, TNFRSF19, TRAF1, TWIST1, TYROBP, VCAN, VSIG4, VSTM4, WDR86, WIPF1, ZFHX4, ZNF469 (PMID 26485663)
- ACKR3, ADAM28, ADRB2, AFF3, AGAP3, ALG13, ALOX12, APCDD1, ARHGEF3, ARL14, ARL4A, ARSI, ATF3, AXDND1, BAIAP2, BAZ2A, BCL11B, BIRC3, BPIFA2, C8orf34, CBLB, CBX2, CCL20, CCN1, CDC25A, CDR2L, CEMIP, CGA, CGNL1, CLDN1, CPA4, CRLS1, CSF1, CSRNP2, CXCL11, CXCL14, CXCL8, CYP2S1, CYSRT1, DAB2IP, DAPK1, DCN, DHRS3, DLK2, EDN1, EEPD1, EFNB2, ELF3, ETS2, FBXO32, FDXACB1, FGFBP1, FOXQ1, FUT4, GALNT18, GCNT1, GLS, GLUL, GPR39, GPRC5B, GREM1, GRHL3, HCAR3, HHIP, HSPB3, ID2, IER3, IFIT2, IFIT3, IL1RN, IL7R, INHBA, IRF1, IRX3, JAG2, JUND, KCNJ15, KITLG, KMO, L3MBTL3, LARP1B, LAYN, LFNG, LIMCH1, LRIG3, MAGI1, MECOM, MIR9-1HG, MITF, MMP2, MRPS12, MTUS1, MYLIP, NAV1, NEFL, NFATC2, NFKBIZ, NID2, NRARP, NRG2, NRP1, NRP2, NTRK3, NUP153, OLR1, P2RY10, PAK6, PALLD, PAX9, PCDH7, PDP1, PLAC9, PMAIP1, PNKD, PPFIBP1, PRICKLE2, PSMF1, PTGER2, PTGER4, PTHLH, PTPA, PTPRZ1, RIPOR1, RIPOR3, RNF43, ROR1, RPS6KA5, RRAD, RSAD2, RUNX1, RUNX1-IT1, RUNX2, S100A8, SBNO1, SCD5, SCEL, SERPINB13, SERPINB2, SEZ6L2, SGK1, SLC2A2, SLC2A5, SLC43A3, SLC51A, SLC7A1, SLC7A8, SMAD6, SOCS2, SOX9, SPRR1A (PMID 16002434)
- STOML1, SYBU, SYNGR1, TCF7L1, TGM1, TIMP3, TLCD3A, TM4SF1, TMTC2, TNN, TRAM2, TRIM16, TSC22D3, TSPAN5, TXNIP, VAV3, VDR, VSNL1, WNT7B, ZNF362, ZNF488, ZNF674, ZNF697 (PMID 16002434)
- ABCB10, ASS1, CCNA1, COL4A2, CTNNA1, EIF3B, HSPD1, HSPE1, LGALS3, LPP, MYB, MYBL2, NOP2, PDCD5, PHB1, POU2AF1, PRDX1, SRM, SRPK1, TCF12 (PMID 12875902)
- EIF2S1, EIF2S3, IPO11, IPO13, IPO5, IPO7, IPO8, IPO9, KPNA1, KPNA2, KPNA3, KPNA4, TNPO1, TNPO2, XPO1, XPO5, XPO7, XPOT (PMID 16847355)
- ATP6V1A, CSE1L, EIF4A1, EIF4EBP2, FASN, LARP4B, NAP1L1, NUMA1, RGPD1, SCD, SET, SNRPB, TP53I3 (PMID 12798352)
- SLC30A5, SLC30A6, SLC39A1, SLC39A10, SLC39A11, SLC39A13, SLC39A14, SLC39A3, SLC39A4, SLC39A6, SLC39A8, SLC39A9 (PMID 20089671)
- ATP5PB, CCND2, EIF2S2, LDHA, NME2, PCNA, SEMA3C, XRCC5, XRCC6 (PMID 15951637)
- CYP4B1, CYP4X1, NAT2, SLC22A11, SLC39A2, SULT1B1, TTYH1 (PMID 27107558)
- IFIT1, MMP13, OASL, SERPINB3, TNC (PMID 12040012)
- CXCL1, CXCL2, IL1B, TNF (PMID 22615136)
- AQP10, AQP7, AQP9 (PMID 36504884)
- PTPN3, TFDP2, VIM (PMID 16129123)
- IL2, IL2RA (PMID 3093070)
- ALDH1A1 (PMID 31628941)
- BAX (PMID 21542014)
- BCL2 (PMID 15955619)
- BCL2L11 (PMID 12071473)
- CCND1 (PMID 35914560)
- CYP7A1 (PMID 20371703)
- KPNB1 (PMID 18614847)
- MYC (PMID 12414619)
- PTH (PMID 8052367)
- SFTPA1 (PMID 15951333)
- SLC51B (PMID 19562681)
- USP46 (PMID 14996990)

Calcitriol results in increased expression of protein:
- BAX, CASP7, CASP9 (PMID 31628941)
- HP, SLC30A10, TRPV6 (PMID 27107558)
- ALPL, BCL2 (PMID 21542014)
- CD14, VDR (PMID 11158396)
- CDKN1A, CDKN1B (PMID 10825140)
- CEBPB, RB1 (PMID 14729647)
- CLU, CTSB (PMID 9528999)
- CP, SRI (PMID 14996990)
- S100A8, S100A9 (PMID 20089671)
- SEMA3B, SEMA3F (PMID 21933904)
- ABCB1 (PMID 26366751)
- AR (PMID 21592394)
- B2M (PMID 8807625)
- CALB1 (PMID 15922086)
- CAMP (PMID 24039193)
- CDH1 (PMID 11519864)
- CDKN2D (PMID 16322758)
- COL1A1 (PMID 17595320)
- CYP24A1 (PMID 22751936)
- CYP3A4 (PMID 11723248)
- EIF4G2 (PMID 18491231)
- FGF23 (PMID 15956805)
- FGFR2 (PMID 12761878)
- GDF15 (PMID 15386353)
- INHBA (PMID 23589129)
- ITGAM (PMID 11504768)
- NR1I2 (PMID 22687401)
- SFTPB (PMID 15951333)
- TP53 (PMID 12071473)

Calcitriol results in decreased expression of protein:
- FLG, IVL, KRT10, KRT16, KRT17 (PMID 7508215)
- BIRC2, BIRC3, MCL1, XIAP (PMID 12479363)
- CCL2, THPO, VEGFA (PMID 18379402)
- CD40, CD80, CD86 (PMID 10679076)
- BAX, PCNA (PMID 21542014)
- BCL2, BCL2L1 (PMID 10614618)
- CCNC, CCND1 (PMID 10825140)
- CRP, IL6 (PMID 21350317)
- CSF2, IFNG (PMID 25458313)
- CXCL1, CXCL2 (PMID 22615136)
- JUN, MKI67 (PMID 8950452)
- ACP5 (PMID 21985997)
- ALDH1A1 (PMID 31628941)
- FOLH1 (PMID 18247401)
- FST (PMID 23589129)
- IL2 (PMID 2783896)
- PTH (PMID 10027919)
- PTHLH (PMID 16243370)
- SFTPA1 (PMID 15951333)
- SKP2 (PMID 12954644)
- TNFRSF8 (PMID 12441127)

Calcitriol results in increased activity of protein:
- MAPK1, MAPK14, MAPK3 (PMID 19748465)
- CASP3 (PMID 21933904)
- CYP19A1 (PMID 15862960)
- CYP24A1 (PMID 15955619)
- CYP3A4 (PMID 19766177)
- G6PD (PMID 8910257)
- MAP3K5 (PMID 10843682)
- VDR (PMID 16280049)

Calcitriol results in increased expression of:
- CDKN1A, CDKN1B (PMID 11519864)
- CLU, CTSB (PMID 8593782)
- PDS5B (PMID 15754350)
- CDH1 (PMID 16051482)
- CYP24A1 (PMID 16039846)
- FOXP3 (PMID 21167785)

Calcitriol affects the expression of mRNA:
- IGF1, IGF1R, STC2, VEGFA (PMID 19918113)
- CCNB2, GMNN (PMID 21592394)
- KPNB1 (PMID 16847355)

Calcitriol results in decreased activity of protein:
- ABCB1 (PMID 12387747)
- CDK2 (PMID 12954644)
- CTNNB1 (PMID 16051482)
- RELA (PMID 22615136)
- REN (PMID 10052739)
- TNPO1 (PMID 10843682)

Calcitriol results in increased phosphorylation of protein:
- CSK, RXRA, VDR (PMID 20371703)
- MAPK1, MAPK3 (PMID 21803404)

Calcitriol results in decreased expression of:
- CD44, MYC (PMID 16051482)
- BCL2 (PMID 8593782)

Calcitriol results in decreased secretion of protein:
- CSF2 (PMID 25773153)
- IL2 (PMID 3093070)
- PTH (PMID 21350317)

Calcitriol results in increased secretion of protein:
- BGLAP (PMID 12898515)
- KLK3 (PMID 9231780)

Calcitriol affects the expression of protein:
- HSD11B1 (PMID 19918113)
- PTH (PMID 8711172)

Calcitriol analog results in increased activity of protein:
- ALOX5 (PMID 10799658)

Calcitriol results in decreased expression of protein alternative form:
- BAG1 (PMID 12479363)

Calcitriol affects the localization of protein:
- CAMP (PMID 19748465)

Calcitriol analog results in increased expression of protein:
- CD14 (PMID 10799658)

Calcitriol results in decreased localization of protein:
- CDK2 (PMID 12954644)

Calcitriol analog results in increased expression of:
- CYP24A1 (PMID 19667147)

Calcitriol results in increased degradation of protein:
- PTHLH (PMID 21664243)

Calcitriol results in decreased phosphorylation of protein:
- RB1 (PMID 10825140)

Calcitriol results in decreased phosphorylation of protein modified form:
- RB1 (PMID 11270487)

Calcitriol results in increased expression of protein modified form:
- RB1 (PMID 9348195)

Calcitriol binds to protein:
- VDR (PMID 10875257)

Calcitriol binds to protein mutant form:
- VDR (PMID 14525957)

Calcitriol results in increased activity of protein alternative form:
- VDR (PMID 15992766)

Calcitriol results in increased activity of protein mutant form:
- VDR (PMID 22466564)

Calcitriol results in increased localization of protein:
- VDR (PMID 16204233)

Interactions in context:
- [Testosterone co-treated with Calcitriol] results in decreased expression of ABCA12 mRNA (PMID 21592394)
- [Calcitriol co-treated with Curcumin] inhibits the reaction [Paclitaxel results in increased expression of ABCB1 protein] (PMID 31628941)
- [Calcitriol co-treated with Paclitaxel] results in increased expression of ABCB1 mRNA (PMID 31628941)
- [Calcitriol co-treated with Paclitaxel] results in increased expression of ABCB1 protein (PMID 31628941)
- Calcitriol inhibits the reaction [[Curcumin co-treated with Paclitaxel] results in increased expression of ABCB1 protein] (PMID 31628941)
- Calcitriol inhibits the reaction [Paclitaxel results in increased expression of ABCB1 protein] (PMID 31628941)
- [Curcumin co-treated with Calcitriol] inhibits the reaction [Paclitaxel results in increased expression of ABCB1 mRNA] (PMID 31628941)
- Curcumin inhibits the reaction [[Calcitriol co-treated with Paclitaxel] results in increased expression of ABCB1 mRNA] (PMID 31628941)
- Curcumin inhibits the reaction [[Calcitriol co-treated with Paclitaxel] results in increased expression of ABCB1 protein] (PMID 31628941)
- VDR protein promotes the reaction [Calcitriol results in increased expression of ABCB1 mRNA] (PMID 19460946)
- [Testosterone co-treated with Calcitriol] results in increased expression of ABCC1 mRNA (PMID 21592394)
- [Testosterone co-treated with Calcitriol] results in increased expression of ABCD3 mRNA (PMID 21592394)
- [Testosterone co-treated with Calcitriol] results in increased expression of ABHD16B mRNA (PMID 21592394)
- [Testosterone co-treated with Calcitriol] results in increased expression of ABHD3 mRNA (PMID 21592394)
- [Testosterone co-treated with Calcitriol] results in increased expression of ABL1 mRNA (PMID 21592394)
- [Testosterone co-treated with Calcitriol] results in increased expression of ABTB1 mRNA (PMID 21592394)
- [Testosterone co-treated with Calcitriol] results in increased expression of ACBD4 mRNA (PMID 21592394)
- [Testosterone co-treated with Calcitriol] results in decreased expression of ACBD7 mRNA (PMID 21592394)
- [Testosterone co-treated with Calcitriol] results in decreased expression of ACKR3 mRNA (PMID 21592394)
- [Testosterone co-treated with Calcitriol] results in increased expression of ACOT11 mRNA (PMID 21592394)
- [Testosterone co-treated with Calcitriol] results in increased expression of ACOX2 mRNA (PMID 21592394)
- [Testosterone co-treated with Calcitriol] results in increased expression of ACOX3 mRNA (PMID 21592394)
- [Testosterone co-treated with Calcitriol] results in increased expression of ACSL3 mRNA (PMID 21592394)
- [Testosterone co-treated with Calcitriol] results in increased expression of ACSS3 mRNA (PMID 21592394)
- [Testosterone co-treated with Calcitriol] results in increased expression of ACTA1 mRNA (PMID 21592394)
- Calcitriol inhibits the reaction [sodium arsenite results in increased expression of ACTA2 protein] (PMID 37968493)
- [Testosterone co-treated with Calcitriol] results in increased expression of ACTA2 mRNA (PMID 21592394)
- [Testosterone co-treated with Calcitriol] results in increased expression of ACTG2 mRNA (PMID 21592394)
- [Testosterone co-treated with Calcitriol] results in decreased expression of ADAM2 mRNA (PMID 21592394)
- [Testosterone co-treated with Calcitriol] results in decreased expression of ADAM22 mRNA (PMID 21592394)
- [Testosterone co-treated with Calcitriol] results in decreased expression of ADGRB2 mRNA (PMID 21592394)
- [Calcitriol co-treated with Cortisone] results in decreased expression of ADIPOQ mRNA (PMID 19918113)
- [Testosterone co-treated with Calcitriol] results in decreased expression of ADISSP mRNA (PMID 21592394)
- [Testosterone co-treated with Calcitriol] results in decreased expression of ADORA1 mRNA (PMID 21592394)
- [Testosterone co-treated with Calcitriol] results in decreased expression of ADORA2B mRNA (PMID 21592394)
- [Testosterone co-treated with Calcitriol] results in increased expression of AFF3 mRNA (PMID 21592394)
- [Testosterone co-treated with Calcitriol] results in decreased expression of AFG2A mRNA (PMID 21592394)
- [Testosterone co-treated with Calcitriol] results in increased expression of AGR2 mRNA (PMID 21592394)
- [Testosterone co-treated with Calcitriol] results in increased expression of AHNAK mRNA (PMID 21592394)
- [Testosterone co-treated with Calcitriol] results in increased expression of AKAP12 mRNA (PMID 21592394)
- [Testosterone co-treated with Calcitriol] results in increased expression of AKR1C1 mRNA (PMID 21592394)
- Calcitriol inhibits the reaction [IL2 protein results in increased phosphorylation of AKT1 protein] (PMID 15879110)
